Curated chemical-gene interactions, Comparative Toxicogenomics Database
Organism: organism not stated

The compound results in decreased activity of protein:
- CYP2E1 (PMID 9877205)

Compound: 4-nitrophenol (MeSH C024836)
